Relations of Homo sapiens MEN1 in PhosphoSitePlus, through Pathway Commons

MEN1 has its phosphorylation controlled by ATM [PMID 21264250].